COTL1 (coactosin-like 1 (Dictyostelium))
Signalling relations curated in SPIKE. Organism: Homo sapiens.

Interacts with: VHL (Y2H) [PMID 17145710]; ALOX5 (Y2H) [PMID 11297527, 17145710]; PRKAB1 (Y2H) [PMID 17145710, 17353931]; PINX1 (IP) [PMID 17353931]; IKBKE (Y2H) [PMID 17145710, 17353931]